# Holin III Superfamily (Transporter Classification Database)

Reddy, B.L. and M.H. Saier, Jr. (2013). Topological and phylogenetic analyses of bacterial holin families and superfamilies. Biochim. Biophys. Acta. 1828: 2654-2671. Some evidence suggests that holin superfamilies III and IV are related to each other.
1.E.2 - The λ Holin S (λ Holin) Family
1.E.3 - The P2 Holin (P2 Holin) Family
1.E.4 - The LydA Holin (LydA Holin) Family
1.E.5 - The PRD1 Phage P35 Holin (P35 Holin) Family
1.E.20 - The Pseudomonas aeruginosa Hol Holin (Hol Holin) Family
1.E.34 - The Putative Actinobacterial Holin-X (Hol-X) Family
1.E.41 - The Deinococcus/Thermus Holin (D/T-Hol) Family